CE-TOFMS analysis of intracellular metabolites related to the main energetic metabolic pathways after 24 h of exposure to acidosis: Bar graphs show the relative intracellular amount of metabolites
Tumour-specific metabolic adaptation to acidosis is coupled to epigenetic stability in osteosarcoma cells. Tokuhiro Chano, et al. Am J Cancer Res. 2016;6(4):859-875. PMC4859889, F2

CE-TOFMS analysis of intracellular metabolites related to the main energetic metabolic pathways after 24 h of exposure to acidosis: Bar graphs show the relative intracellular amount of metabolites. The bars correspond to the mean values of the three OS cell lines included in this study, under neutral (blue) and acidic (red) conditions, and to the mean of the two normal Fb cultures under neutral (green) and acidic conditions (orange), mean ± SD. Metabolic pathway maps were first written by VANTED software at HMT, and the copyright has been provided to the authors. A. Glycolysis/glycogenesis, pentose-phosphate, amino sugar and nucleotide sugar metabolic pathways; B. TCA and urea cycles, Glu/Gln metabolic pathway.
